EC 3.1.1.2: arylesterase (BRENDA) (part 10 of 10)
Reaction: a phenyl acetate + H2O = a phenol + acetate

Application (continued):
- medicine incubation of serum or high density lipoprotein from healthy subjects with very low density lipoprotein significantly decreases serum paraoxonase 1 lactonase or arylesterase activities by up to 11% or 24%, and HDL-associated paraoxonase 1 lactonase or arylesterase activities by up to 32% or 46%, respectively. Very low density lipoprotein also inhibits recombinant paraoxonase 1 lactonase or arylesterase activities by up to 20% or 42%, respectively. Bezafibrate therapy to three hypertriglyceridemic patients (400 mg/day, for one month) significantly decreased serum triglyceride concentration by 67%, and increased serum high density lipoproteincholesterol levels by 48%. Paraoxonase 1 arylesterase or paraoxonase activities in the patients' high density lipoprotein fractions after drug therapy are significantly increased by 86-88%, as compared to paraoxonase 1 activities before treatment. High density lipoprotein-paraoxonase 1 protein levels significantly increased after bezafibrate therapy; Homo sapiens [Rosenblat 2012]
- medicine PON1 overexpression is associated with decreased diabetes-induced macrophage oxidative stress, decreased diabetes development, and decreased mortality; Mus musculus [Rozenberg 2008]
- medicine serum paraoxonase and arylesterase activities are significantly lower in patients with osteomyelitis compared to control individuals. Arylesterase activity is inversely correlated with triglyceride and cholesterol concentrations; Homo sapiens [Tekin Koruk 2012]

Names used:
- also EC 3.1.8.1; Homo sapiens [Lorentz 2001]
- cf. EC 3.1.8.1; Oryctolagus cuniculus [Le 2015]
- (R)-specific SGNH arylesterase; Sinorhizobium meliloti [Hwang 2011]
- A-esterase; Rattus norvegicus [Pond 1998]
- alpha-esterase; Aedes aegypti, Sinorhizobium meliloti, Bradyrhizobium japonicum, Rhizobium leguminosarum, Mesorhizobium loti, Bradyrhizobium elkanii [Flores 2005, Grassano 2009]
- ARE; Homo sapiens [Keskin 2009, Popa 2009]
- AREase; Homo sapiens [Stevens 2008, Hofmann 2009]
- aryldialkylphosphatase (exhibits multiple enzyme activities including organophosphate esterase, carboxyl esterase, lactonase, and phospholipase A2 activity); Rattus norvegicus [Farid 2008]
- arylesterase; Homo sapiens, Mus musculus, synthetic construct [Gan 1991, Gur 2006, Lopez-Oliva 2009, Camuzcuoglu 2009a, Keskin 2009, Karikas 2009, Nguyen 2009, Hofmann 2009, Popa 2009, Renault 2010, Camuzcuoglu 2009b]
- arylesterase (the enzyme is a serine esterase belonging to the A-esterases and contains a catalytic triad composed of Ser156, Asp251, and His281 in the active site); Saccharolobus solfataricus [Park 2008]
- DvvII; Diabrotica virgifera virgifera [Zhou 2004]
- EST-1 (isoform); Rhodopseudomonas palustris [Wang 2010]
- EST-2 (isoform); Rhodopseudomonas palustris [Wang 2010]
- EST-3 (isoform); Pseudomonas putida [Wang 2010]
- ESt-A; Lactobacillus helveticus [Fenster 2000]
- Est0881; Gluconobacter oxydans [Navarro-Gonzalez 2012]
- EstB; Lacticaseibacillus casei [Fenster 2003]
- EstR5; uncultured organism [Wang 2011]
- G3C9 rePON1; Oryctolagus cuniculus [Le 2015]
- gox0881; Gluconobacter oxydans [Navarro-Gonzalez 2012]
- HDL-PON1; Homo sapiens [Nguyen 2004]
- lp_1002; Lactiplantibacillus plantarum [Esteban-Torres 2014]
- neuropathy target esterase-related esterase; Mus musculus [Chang 2008]
- NRE; Mus musculus [Chang 2008]
- NRECV (catalytic domain of NRE); Mus musculus [Chang 2008]
- NTE-R1; Mus musculus [Chang 2008]
- NTE-related 1; Mus musculus [Chang 2008]
- NTE-related esterase; Mus musculus [Chang 2008]
- paraoxonase; Homo sapiens [Lorentz 2001, Sirivarasai 2007, Gur 2006]
- paraoxonase 1; Oryctolagus cuniculus [Le 2015]
- paraoxonase-1; Homo sapiens [Gur 2006, Dias 2014]
- paraoxonase/arylesterase; Homo sapiens [Gan 1991, Smolen 1991, La Du 1993, Juretic 2006, Can Demirdoegen 2008, Schulpis 2007b, Karikas 2009]
- paraoxonase1; Homo sapiens [Nguyen 2004]
- patatin-like phospholipase 7; Mus musculus [Chang 2008]
- phenyl acetate esterase; Rattus norvegicus [Abraham 2008]
- phenyl valerate esterase; Mus musculus [Chang 2008]
- PNPLA7; Mus musculus [Chang 2008]
- PON-aryl; Homo sapiens [Schulpis 2007b, Karikas 2009, Zargari 2016]
- PON1; Homo sapiens, Oryctolagus cuniculus [Nguyen 2004, Sirivarasai 2007, Bavec 2014, Le 2015]
- PON1/Aryl; Homo sapiens [Schulpis 2007a]
- pyrethroid-resistance-associated esterase; Helicoverpa armigera [Young 2005]
- Saci_2140 (locus name); Sulfolobus acidocaldarius [Bzdrenga 2014]
- SacPox; Sulfolobus acidocaldarius [Bzdrenga 2014]
- serum paraoxonase/arylesterase 1; Homo sapiens [Bavec 2014]
- SGNH arylesterase; uncultured organism [Wang 2011]
- SGNH-arylesterase; Sinorhizobium meliloti 1021 [Hwang 2010]
- SisLac (the enzyme also shows activity of aryldialkylphosphatase (EC 3.1.8.1) and 1,4-lactonase aryldialkylphosphatase(EC 3.1.1.25)); Sulfolobus islandicus [Hiblot 2012]
- Sm23; Sinorhizobium meliloti 1021, Sinorhizobium meliloti [Hwang 2010, Hwang 2011]
- Vmut2255; Vulcanisaeta moutnovskia [Kallnik 2014]
- VmutPLL; Vulcanisaeta moutnovskia [Kallnik 2014]

Specific activity (µmol/min/mg):
- 35 recombinant Sm23, with 4-nitrophenyl acetate as substrate; Sinorhizobium meliloti 1021 [Hwang 2010]

Temperature Stability [°C]:
- 50 is resistant to thermal denaturation up to 50°C. Sm23 irreversibly unfolds after heating over 60°C; Sinorhizobium meliloti 1021 [Hwang 2010]

pH Optimum:
- 8; Sinorhizobium meliloti 1021 [Hwang 2010]

References:
[Gan 1991] Gan, K.N.; Smolen, A.; Eckerson, H.W.; La Du, B.N. Purification of human serum paraoxonase/arylesterase. Evidence for one esterase catalyzing both activities (1991), Drug Metab. Dispos., 19, 100-106.
[Smolen 1991] Smolen, A.; Eckerson, H.W.; Gan, K.N.; Hailat, N.; La Du, B.N. Characteristics of the genetically determined allozymic forms of human serum paraoxonase/arylesterase (1991), Drug Metab. Dispos., 19, 107-112.
[Pond 1998] Pond, A.L.; Chambers, H.W.; Coyne, C.P.; Chamers, J.E. Purification of two rat hepatic proteins with A-esterase activity toward chlorpyrifos-oxon and paraoxon (1998), J. Pharmacol. Exp. Ther., 286, 1404-1411.
[La Du 1993] La Du, B.N.; Adkins, S.; Kuo, C.L.; Lipsig, D. Studies on human serum paraoxonase/arylesterase (1993), Chem. Biol. Interact., 87, 25-34.
[Lorentz 2001] Lorentz, K.; Wirtz, W.; Weiss, T. Continuous monitoring of arylesterase in human serum (2001), Clin. Chim. Acta, 308, 69-78.
[Fenster 2000] Fenster, K.M.; Parkin, K.L.; Steele, J.L. Characterization of an arylesterase from Lactobacillus helveticus CNRZ32 (2000), J. Appl. Microbiol., 88, 572-583.
[Fenster 2003] Fenster, K.M.; Parkin, K.L.; Steele, J.L. Nucleotide sequencing, purification, and biochemical properties of an arylesterase from Lactobacillus casei LILA (2003), J. Dairy Sci., 86, 2547-2557.
[Nguyen 2004] Nguyen, S.D.; Sok, D.E. Effect of 3,4-dihydroxyphenylalanine on Cu2+-induced inactivation of HDL-associated paraoxonase1 and oxidation of HDL; inactivation of paraoxonase1 activity independent of HDL lipid oxidation (2004), Free Radic. Res., 38, 969-976.
[Young 2005] Young, S.J.; Gunning, R.V.; Moores, G.D. The effect of piperonyl butoxide on pyrethroid-resistance-associated esterases in Helicoverpa armigera (Huebner) (Lepidoptera: Noctuidae) (2005), Pest Manag. Sci., 61, 397-401.
[Zhou 2004] Zhou, X.; Scharf, M.E.; Sarath, G.; Meinke, L.J.; Chandler, L.D.; Siegfried, B.D. Partial purification and characterization of a methyl-parathion resistance-associated general esterase in Diabrotica virgifera virgifera (Coleoptera: Chrysomelidae) (2004), Pestic. Biochem. Physiol., 78, 114-125.
[Flores 2005] Flores, A.E.; Albeldano-Vazquez, W.; Salas, I.F.; Badii, M.H.; Becerra, H.L.; Garcia, G.P.; Fuentes, S.L.; Brogdon, W.G.; Black, W.C.I.V.; Beaty, B. Elevated a-esterase levels associated with permethrin tolerance in Aedes aegypti (L.) from Baja California, Mexico (2005), Pestic. Biochem. Physiol., 82, 66-78.
[Juretic 2006] Juretic, D.; Motejlkova, A.; Kunovi?, B.; Reki?, B.; Flegar-Mestri?, Z.; Vuji?, L.; Mesi?, R.; Lukac-Bajalo, J.; Simeon-Rudolf, V. Paraoxonase/arylesterase in serum of patients with type II diabetes mellitus (2006), Acta Pharm., 56, 59-68.
[Sirivarasai 2007] Sirivarasai, J.; Kaojarern, S.; Yoovathaworn, K.; Sura, T. Paraoxonase (PON1) polymorphism and activity as the determinants of sensitivity to organophosphates in human subjects (2007), Chem. Biol. Interact., 168, 184-192.
[Can Demirdoegen 2008] Can Demirdoegen, B.; Tuerkanoglu, A.; Bek, S.; Sanisoglu, Y.; Demirkaya, S.; Vural, O.; Arinc, E.; Adali, O. Paraoxonase/arylesterase ratio, PON1 192Q/R polymorphism and PON1 status are associated with increased risk of ischemic stroke (2008), Clin. Biochem., 41, 1-9.
[Schulpis 2007a] Schulpis, K.H.; Karikas, G.A.; Bartzeliotou, A.; Papakonstantinou, E.D.; Kalogerakou, M.; Tsakiris, S. The effect of diet on paraoxonase 1/arylesterase activities in patients with disorders of galactose metabolism (2007), Clin. Endocrinol. (Oxf.), 67, 687-692.
[Gur 2006] Gur, M.; Aslan, M.; Yildiz, A.; Demirbag, R.; Yilmaz, R.; Selek, S.; Erel, O.; Ozdogru, I. Paraoxonase and arylesterase activities in coronary artery disease (2006), Eur. J. Clin. Invest., 36, 779-787.
[Schulpis 2007b] Schulpis, K.H.; Bartzeliotou, A.; Tsakiris, S.; Gounaris, A.; Papassotiriou, I. Serum paraoxonase/arylesterase activities in phenylketonuric patients on diet (2007), Eur. J. Clin. Nutr., 61, 803-808.
[Farid 2008] Farid, A.S.; Nakahara, K.; Murakami, N.; Hayashi, T.; Horii, Y. Decreased serum paraoxonase-1 activity during intestinal nematode (Nippostrongylus brasiliensis) infection in rats (2008), Am. J. Trop. Med. Hyg., 78, 770-776.
[Lopez-Oliva 2009] Lopez-Oliva, E.; Nus, M.; Agis-Torres, A.; Villaro, W.; Sanchez-Montero, J.M.; Munoz-Martinez, E.; Sanchez-Muniz, F.J. Growth hormone improves lipoprotein concentration and arylesterase activity in mice with an atherogenic lipid profile induced by lactalbumin (2009), Br. J. Nutr., 101, 518-526.
[Abraham 2008] Abraham, P.; Sugumar, E. Increased glutathione levels and activity of PON1 (phenyl acetate esterase) in the liver of rats after a single dose of cyclophosphamide: a defense mechanism? (2008), Exp. Toxicol. Pathol., 59, 301-306.
[Rozenberg 2008] Rozenberg, O.; Shiner, M.; Aviram, M.; Hayek, T. Paraoxonase 1 (PON1) attenuates diabetes development in mice through its antioxidative properties (2008), Free Radic. Biol. Med., 44, 1951-1959.
[Chang 2008] Chang, P.; Long, D.; Sun, Q.; Wang, Q.; Bu, Y.; Wu, Y. Identification and characterization of a splice variant of the catalytic domain of mouse NTE-related esterase (2008), Gene, 417, 43-50.
[Camuzcuoglu 2009a] Camuzcuoglu, H.; Arioz, D.T.; Toy, H.; Kurt, S.; Celik, H.; Erel, O. Serum paraoxonase and arylesterase activities in patients with epithelial ovarian cancer (2009), Gynecol. Oncol., 112, 481-485.
[Keskin 2009] Keskin, M.; Dolar, E.; Dirican, M.; Kiyici, M.; Yilmaz, Y.; Gurel, S.; Nak, S.G.; Erdinc, S.; Gulten, M. Baseline and salt-stimulated paraoxonase and arylesterase activities in patients with chronic liver disease: Relation with disease severity (2009), Intern. Med. J., 39, 243-248.
[Park 2008] Park, Y.J.; Yoon, S.J.; Lee, H.B. A novel thermostable arylesterase from the archaeon Sulfolobus solfataricus P1: purification, characterization, and expression (2008), J. Bacteriol., 190, 8086-8095.
[Stevens 2008] Stevens, R.C.; Suzuki, S.M.; Cole, T.B.; Park, S.S.; Richter, R.J.; Furlong, C.E. Engineered recombinant human paraoxonase 1 (rHuPON1) purified from Escherichia coli protects against organophosphate poisoning (2008), Proc. Natl. Acad. Sci. USA, 105, 12780-12784.
[Karikas 2009] Karikas, G.A.; Schulpis, K.H.; Bartzeliotou, A.; Regoutas, S.; Thanopoulou, C.; Papaevangelou, V.; Giannoulia-Karantana, A.; Papassotiriou, I.; Fytou-Pallikari, A. Early effects of sodium valproate monotherapy on serum paraoxonase/arylesterase activities (2009), Scand. J. Clin. Lab. Invest., 69, 31-35.
[Nguyen 2009] Nguyen, S.D.; Hung, N.D.; Cheon-Ho, P.; Ree, K.M.; Dai-Eun, S. Oxidative inactivation of lactonase activity of purified human paraoxonase 1 (PON1) (2009), Biochim. Biophys. Acta, 1790, 155-160.
[Hofmann 2009] Hofmann, J.; Keifer, M.; Furlong, C.; De Roos, A.; Farin, F.; Fenske, R.; van Belle, G.; Checkoway, H. Serum cholinesterase inhibition in relation to paraoxonase-1 (PON1) status among organophosphate-Exposed agricultural pesticide handlers (2009), Environ. Health Perspect., 117, 1402-1408.
[Popa 2009] Popa, C.; van Tits, L.J.; Barrera, P.; Lemmers, H.L.; van den Hoogen, F.H.; van Riel, P.L.; Radstake, T.R.; Netea, M.G.; Roest, M.; Stalenhoef, A.F. Anti-inflammatory therapy with tumour necrosis factor alpha inhibitors improves high-density lipoprotein cholesterol antioxidative capacity in rheumatoid arthritis patients (2009), Ann. Rheum. Dis., 68, 868-872.
[Hwang 2010] Hwang, H.; Kim, S.; Yoon, S.; Ryu, Y.; Lee, S.Y.; Kim, T.D. Characterization of a novel oligomeric SGNH-arylesterase from Sinorhizobium meliloti 1021 (2010), Int. J. Biol. Macromol., 46, 145-152.
[Renault 2010] Renault, F.; Carus, T.; Clery-Barraud, C.; Elias, M.; Chabriere, E.; Masson, P.; Rochu, D. Integrative analytical approach by capillary electrophoresis and kinetics under high pressure optimized for deciphering intrinsic and extrinsic cofactors that modulate activity and stability of human paraoxonase (PON1) (2010), J. Chromatogr. B Analyt. Technol. Biomed. Life Sci., 878, 1346-1355.
[Camuzcuoglu 2009b] Camuzcuoglu, H.; Toy, H.; Cakir, H.; Celik, H.; Erel, O. Decreased paraoxonase and arylesterase activities in the pathogenesis of future atherosclerotic heart disease in women with gestational diabetes mellitus (2009), J. Womens Health (Larchmt), 18, 1435-1439.
[Grassano 2009] Grassano, A.E.; Ronchi, A.L.; Garcia, P.G.; Mazzaferro, L.; Breccia, J.D. Quantitative relationship between maximum growth rates and the intracellular pattern of alpha-esterase and beta-esterase activity of leguminous infecting bacteria (2009), New Biotechnol., 26, 234-238.
[Hwang 2011] Hwang, H.; Kim, S.; Park, S.; Ngo, T.D.; Kim, K.K.; Kim, T.D. Crystallization and diffraction analysis of Sm23: an SGNH-family arylesterase from Sinorhizobium meliloti 1021 (2011), Acta Crystallogr. Sect. F, 67, 572-574.
[Wang 2011] Wang, G.; Meng, K.; Luo, H.; Wang, Y.; Huang, H.; Shi, P.; Pan, X.; Yang, P.; Yao, B. Molecular cloning and characterization of a novel SGNH arylesterase from the goat rumen contents (2011), Appl. Microbiol. Biotechnol., 91, 1561-1570.
[Wang 2010] Wang, L.; Mavisakalyan, V.; Tillier, E.R.; Clark, G.W.; Savchenko, A.V.; Yakunin, A.F.; Master, E.R. Mining bacterial genomes for novel arylesterase activity (2010), Microb. Biotechnol., 3, 677-690.
[Hiblot 2012] Hiblot, J.; Gotthard, G.; Chabriere, E.; Elias, M. Structural and enzymatic characterization of the lactonase SisLac from Sulfolobus islandicus (2012), PLoS One, 7, e47028.
[Dias 2014] Dias, C.; Batuca, J.; Marinho, A.; Caixas, U.; Monteiro, E.; Antunes, A.; Pereira, S. Quantification of the arylesterase activity of paraoxonase-1 in human blood (2014), Anal. Methods, 6, 289-294.
[Bavec 2014] Bavec, A.; Knez, D.; Makovec, T.; Stojan, J.; Gobec, S.; Golicnik, M. Exploring the aryl esterase catalysis of paraoxonase-1 through solvent kinetic isotope effects and phosphonate-based isosteric analogues of the tetrahedral reaction intermediate (2014), Biochimie, 106, 184-186.
[Rosenblat 2012] Rosenblat, M.; Ward, S.; Volkova, N.; Hayek, T.; Aviram, M. VLDL triglycerides inhibit HDL-associated paraoxonase 1 (PON1) activity: in vitro and in vivo studies (2012), Biofactors, 38, 292-299.
[Bzdrenga 2014] Bzdrenga, J.; Hiblot, J.; Gotthard, G.; Champion, C.; Elias, M.; Chabriere, E. SacPox from the thermoacidophilic crenarchaeon Sulfolobus acidocaldarius is a proficient lactonase (2014), BMC Res. Notes, 7, 333.
[Navarro-Gonzalez 2012] Navarro-Gonzalez, I.; Sanchez-Ferrer, A.; Garcia-Carmona, F. Molecular characterization of a novel arylesterase from the wine-associated acetic acid bacterium Gluconobacter oxidans 621H (2012), J. Agric. Food Chem., 60, 10789-10795.
[Esteban-Torres 2014] Esteban-Torres, M.; Barcenilla, J.M.; Mancheno, J.M.; de las Rivas, B.; Munoz, R. Characterization of a versatile arylesterase from Lactobacillus plantarum active on wine esters (2014), J. Agric. Food Chem., 62, 5118-5125.
[Kallnik 2014] Kallnik, V.; Bunescu, A.; Sayer, C.; Bräsen, C.; Wohlgemuth, R.; Littlechild, J.; Siebers, B. Characterization of a phosphotriesterase-like lactonase from the hyperthermoacidophilic crenarchaeon Vulcanisaeta moutnovskia (2014), J. Biotechnol., 190, 11-17.
[Tekin Koruk 2012] Tekin Koruk, S.; Aksoy, N.; Hamidanoglu, M.; Karsen, H.; Unlu, S.; Bilinc, H. The activity of paraoxonase and arylesterase in patients with osteomyelitis (2012), Scand. J. Clin. Lab. Invest., 72, 513-517.
[Le 2015] Le, Q.A.; Chang, R.; Kim, Y.H. Rational design of paraoxonase 1 (PON1) for the efficient hydrolysis of organophosphates (2015), Chem. Commun. (Camb.), 51, 14536-14539 .
[Zargari 2016] Zargari, M.; Sharafeddin, F.; Mahrooz, A.; Alizadeh, A.; Masoumi, P. The common variant Q192R at the paraoxonase 1 (PON1) gene and its activity are responsible for a portion of the altered antioxidant status in type 2 diabetes (2016), Exp. Biol. Med., 241, 1489-1496 .